Pathway figure: Model of the role of FAK in regulating lineage commitment, proliferation, and osteogenic differentiation of BMSCs
Paper: FAK Promotes Osteoblast Progenitor Cell Proliferation and Differentiation by Enhancing Wnt Signaling. Chunhui Sun, et al. J Bone Miner Res. ;31(12):2227-2238. PMC5642940, F8

Caption: Model of the role of FAK in regulating lineage commitment, proliferation, and osteogenic differentiation of BMSCs. (A) Wnt/β-catenin signaling pathway inhibits adipogenic differentiation of BMSCs but promotes their osteoblast lineage commitment, and positively regulates osteoblast proliferation and differentiation. (B) Ablation of FAK in early bone marrow osteoblast progenitors attenuates the expression of canonical Wnt ligands, increases GSK3 activity, decreases β-catenin level, and ultimately impairs Wnt/β-catenin–mediated transcription, which can account for the reduced BMSCs proliferation and osteogenic differentiation, but enhanced BMSCs adipogenic differentiation, and thereby contributes to the decreased bone mass and increased bone marrow adiposity. “+” indicates positive effect of Wnt/β-catenin signaling and “−” indicates inhibitory effect of Wnt/β-catenin signaling. “+++” and “−−−” indicate stronger promoting and inhibiting effect, respectively.
